Relations of Homo sapiens OR10C1 in Comparative Toxicogenomics Database, through Pathway Commons

OR10C1 is affected by benzo[a]pyrene [PMID 27901495]; crocidolite asbestos [PMID 17331233]; ozone [PMID 35835166]; silicon dioxide [PMID 25895662]; tebuconazole [PMID 30458266].